MIR92A1 (microRNA 92a-1)
Signalling relations curated in SPIKE. Organism: Homo sapiens.

- Member of: mir-92 (family)